Acetylcysteine
Ovis aries, Comparative Toxicogenomics Database, MeSH D000111

Interactions in context:
- Acetylcysteine inhibits the reaction [Oxygen deficiency inhibits the reaction [8-bromocyclic GMP results in increased activity of PRKG1 protein]] (PMID 17616649)
- Acetylcysteine inhibits the reaction [Oxygen deficiency results in decreased expression of PRKG1 protein] (PMID 17616649)
- Acetylcysteine inhibits the reaction [Peroxynitrous Acid results in decreased activity of PRNP protein] (PMID 14713301)

Effects on cell and tissue processes:
- Acetylcysteine results in decreased cellular response to hypoxia, in Pulmonary Veins, Myocytes, Smooth Muscle, Cells, Cultured (PMID 17616649)
- Acetylcysteine inhibits the reaction [Oxygen deficiency inhibits the reaction [8-bromocyclic GMP inhibits the reaction [EDN1 protein results in increased vasoconstriction]]], in Pulmonary Veins (PMID 17616649)
